Rcor1 (MGI:MGI:106340)
Organism: Mus musculus
Type: Gene Ontology causal activity model

Annotated activities:
- Rcor1 has chromatin binding; input Gh; occurs in pituitary gland [direct assay: PMID 17392792]
- Rcor1 has enzyme binding; input Kdm1a [physical interaction: PMID 24843136]
- Rcor1 acts causally upstream of or within erythrocyte differentiation [mutant phenotype: PMID 24652990]
- Rcor1 has protein binding; input Gfi1b [physical interaction: PMID 24843136]
- Rcor1 has protein binding; input Gfi1 [physical interaction: PMID 24843136]
Other statements:
- Rcor1 (part of DNA repair complex) [sequence orthology: PMID 24217620]